Organism: Campylobacter jejuni subsp. jejuni serotype O:23/36 (strain 81-176)

Sub-pathway: L-methionine from L-homocysteine (MetE route)
Step 1 of 1: 5-methyltetrahydropteroyltriglutamate--homocysteine methyltransferase, gene metE (CJJ81176_1216), UniProt A1W0I5, EC 2.1.1.14
  5-methyltetrahydropteroyltri-L-glutamate + L-homocysteine = tetrahydropteroyltri-L-glutamate + L-methionine [RHEA:21196]
  Cofactors: Zn(2+)
  Function: Catalyzes the transfer of a methyl group from 5-methyltetrahydrofolate to homocysteine resulting in methionine formation.
  Evidence for the pathway: by sequence model

Sub-pathway: O-acetyl-L-homoserine from L-homoserine
Step 1 of 1: Homoserine O-acetyltransferase, gene metAA (CJJ81176_0022), UniProt A1W1X7, EC 2.3.1.31
  L-homoserine + acetyl-CoA = O-acetyl-L-homoserine + CoA [RHEA:13701]
  Location: Cytoplasm
  Function: Transfers an acetyl group from acetyl-CoA to L-homoserine, forming acetyl-L-homoserine.
  Evidence for the pathway: by sequence model

Pathway: L-methionine biosynthesis via de novo pathway (amino-acid biosynthesis) in Campylobacter jejuni subsp. jejuni serotype O:23/36 (strain 81-176).
